gamma-sitosterol
Mesocricetus auratus, Comparative Toxicogenomics Database, MeSH C025473

Interactions in context:
- gamma-sitosterol inhibits the reaction [Dietary Fats results in decreased expression of APOA1 protein] (PMID 23287313)
- gamma-sitosterol inhibits the reaction [Dietary Fats results in decreased expression of APOB protein] (PMID 23287313)
- gamma-sitosterol inhibits the reaction [Dietary Fats results in decreased activity of CAT protein] (PMID 23287313)
- gamma-sitosterol inhibits the reaction [Dietary Fats results in decreased expression of LDLR mRNA] (PMID 23287313)
